Pathway figure: Systems activated in heart failure and pathways blocked by angiotensin-converting enzyme inhibitors, angiotensin receptor blocker, and neprilysin inhibitors
Paper: Angiotensin Receptor and Neprylisin Inhibitor: A new drug in pediatric cardiologist's armamentarium. Adhi Arya, et al. Ann Pediatr Cardiol. 2020 Oct-Dec;13(4):334-336. PMC7727910, F1
Possible Homo sapiens genes, matched automatically to the figure's text: NPPA, NPS, ACE

Caption: Systems activated in heart failure and pathways blocked by angiotensin-converting enzyme inhibitors, angiotensin receptor blocker, and neprilysin inhibitors. (sympathetic nervous system activation pathway is not shown in the figure). ANP: Atrial natriuretic peptide, BNP: B-type natriuretic peptide, NPS: Natriuretic peptide system, RAAS: Renin angiotensin aldosterone system
